# heat shock factor-binding protein 1
KEGG ortholog K19765
Symbol: HSBP1

## Pathways
- Longevity regulating pathway - worm (map04212)

## Genes in model organisms
- Homo sapiens (human): HSBP1, HSBP1L1
- Mus musculus (house mouse): Hsbp1l1, Hsbp1
- Drosophila melanogaster (fruit fly): CG5446
- Caenorhabditis elegans (nematode): hsb-1
- Arabidopsis thaliana (thale cress): HSBP
- Rattus norvegicus (rat): Hsbp1l1, Hsbp1
- Danio rerio (zebrafish): hsbp1b, hsbp1a, hsbp1l1
- Oryza sativa japonica (Japanese rice): 4340739

## References
- Eroglu B et al. An essential role for heat shock transcription factor binding protein 1 (HSBP1) during early embryonic development. Dev Biol 386:448-60 (2014) doi:10.1016/j.ydbio.2013.12.038
